Peptidoglycan biosynthesis in Chlamydia trachomatis serovar L2 (strain ATCC VR-902B / DSM 19102 / 434/Bu)

Class: Cell wall biogenesis

Member: Phospho-N-acetylmuramoyl-pentapeptide-transferase, gene mraY (CTL0126), UniProt B0B8Y3, EC 2.7.8.13
  UDP-N-acetyl-alpha-D-muramoyl-L-alanyl-gamma-D-glutamyl-meso-2,6-diaminopimeloyl-D-alanyl-D-alanine + di-trans,octa-cis-undecaprenyl phosphate = di-trans,octa-cis-undecaprenyl diphospho-N-acetyl-alpha-D-muramoyl-L-alanyl-D-glutamyl-meso-2,6-diaminopimeloyl-D-alanyl-D-alanine + UMP [RHEA:28386]
  Cofactors: Mg(2+)
  Location: Cell inner membrane; Multi-pass membrane protein
  Function: Catalyzes the initial step of the lipid cycle reactions in the biosynthesis of the cell wall peptidoglycan: transfers peptidoglycan precursor phospho-MurNAc-pentapeptide from UDP-MurNAc-pentapeptide onto the lipid carrier undecaprenyl phosphate, yielding undecaprenyl-pyrophosphoryl-MurNAc-pentapeptide, known as lipid I.
  Evidence for the pathway: by sequence model
Member: UDP-N-acetylenolpyruvoylglucosamine reductase, gene murB (CTL0203), UniProt B0B960, EC 1.3.1.98
  UDP-N-acetyl-alpha-D-muramate + NADP(+) = UDP-N-acetyl-3-O-(1-carboxyvinyl)-alpha-D-glucosamine + NADPH + H(+) [RHEA:12248]
  Cofactors: FAD
  Location: Cytoplasm
  Evidence for the pathway: by sequence model
Member: UDP-N-acetylmuramoylalanine--D-glutamate ligase, gene murD (CTL0127), UniProt B0B8Y4, EC 6.3.2.9
  UDP-N-acetyl-alpha-D-muramoyl-L-alanine + D-glutamate + ATP = UDP-N-acetyl-alpha-D-muramoyl-L-alanyl-D-glutamate + ADP + phosphate + H(+) [RHEA:16429]
  Location: Cytoplasm
  Function: Cell wall formation. Catalyzes the addition of glutamate to the nucleotide precursor UDP-N-acetylmuramoyl-L-alanine (UMA).
  Evidence for the pathway: by sequence model
Member: UDP-N-acetylglucosamine--N-acetylmuramyl-(pentapeptide) pyrophosphoryl-undecaprenol N-acetylglucosamine transferase, gene murG (CTL0130), UniProt B0B8Y7, EC 2.4.1.227
  di-trans,octa-cis-undecaprenyl diphospho-N-acetyl-alpha-D-muramoyl-L-alanyl-D-glutamyl-meso-2,6-diaminopimeloyl-D-alanyl-D-alanine + UDP-N-acetyl-alpha-D-glucosamine = di-trans,octa-cis-undecaprenyl diphospho-[N-acetyl-alpha-D-glucosaminyl-(1->4)]-N-acetyl-alpha-D-muramoyl-L-alanyl-D-glutamyl-meso-2,6-diaminopimeloyl-D-alanyl-D-alanine + UDP + H(+) [RHEA:31227]
  Location: Cell inner membrane; Peripheral membrane protein; Cytoplasmic side
  Evidence for the pathway: by sequence model
